NPC subcomplex (NUP96, NUP107, NUP133, NUP160)
Homo sapiens, CORUM

hNup133 and hNup107 are part of a NPC subcomplex that contains two other nucleoporins: the previously characterized hNup96 and a novel nucleoporin designated as hNup120. Nuclear pore complex protein NUP98-NUP96 is cleaved into two chains: 98 kDa nucleoporin NUP98 and 96 kDa nucleoporin NUP96. Here NUP96 was found in the complex.

Functions: mitotic cell cycle; chromosome, centromeric region; nuclear pore; transport; protein transport; nuclear transport
Cell line: HeLa cells
Purification: two hybrid; coimmunoprecipitation; cosedimentation; fluorescence technology
Reference: PMID 11564755

Subunits (4):
- NUP160 (nucleoporin 160): Nuclear pore complex protein Nup160
- NUP107 (nucleoporin 107): Nuclear pore complex protein Nup107
- NUP98 (nucleoporin 98 and 96 precursor): Nuclear pore complex protein Nup98-Nup96
- NUP133 (nucleoporin 133): Nuclear pore complex protein Nup133
